Reaction: 3-aminobutanoate (MNXM36331) [side 1] = 3-aminobutanoate (MNXM36331) [side 2]
Mass and charge balanced. Transport between compartments.
Compounds:
- 3-aminobutanoate (MNXM36331; chebi:150018), C4H9NO2, charge 0, SMILES CC([NH3+])CC(=O)[O-]

The same reaction in each source database:
- BiGG: 3 aminobutanoic acid C4H9NO2 [model boundary] = 3 aminobutanoic acid C4H9NO2 [extracellular]

Names: 3 aminobutanoic acid exchange

Source identifiers: BiGG EX_3amba_e
MetaNetX MNXR142843
